Curated chemical-gene interactions, Comparative Toxicogenomics Database
Organism: Ursus maritimus

The compound results in increased activity of protein:
- NR1I2 (PMID 25680588)

Interactions in context:
- the compound inhibits the reaction [Rosiglitazone results in increased activity of PPARG protein] (PMID 27602593)

Compound: 2,4,5,2',4',5'-hexachlorobiphenyl (MeSH C014024)
